Curated chemical-gene interactions, Comparative Toxicogenomics Database
Organism: Pusa sibirica

The compound results in increased expression of mRNA:
- AHR (PMID 16111922)

Compound: Polychlorinated Dibenzodioxins (MeSH D000072317)
